ABCF2: innate immunity interactions
Curated in InnateDB. Organism: Homo sapiens.

- ISG15 physically interacts with ABCF2 (physical interaction). coimmunoprecipitation, epithelial cell, cervical cancer cell line, PMID 16009940